MNXR185176: reaction in the MetaNetX namespace

Reaction: hydroxyacetone (MNXM1744) + Flavin (MNXM729101) + H2O (WATER) = acetone (MNXM398) + Reduced flavin (MNXM728242) + O2 (MNXM735438)
Not balanced or not checked.
Compounds:
- hydroxyacetone (MNXM1744; chebi:27957), C3H6O2, charge 0, SMILES CC(=O)CO
- Flavin (MNXM729101; seedM:cpd11630), C12H9N4O2*, charge 0, SMILES [*]N1C2=CC(C)=C(C)C=C2N=C2C(=O)NC(=O)N=C21
- H2O (WATER; mnx:WATER), H2O, charge 0, SMILES [H]O[H]
- acetone (MNXM398; chebi:15347), C3H6O, charge 0, SMILES CC(C)=O
- Reduced flavin (MNXM728242; seedM:cpd21035), C12H11N4O2*, charge 0, SMILES [*]N1C2=CC(C)=C(C)C=C2NC2C(=O)NC(=O)N=C21
- O2 (MNXM735438; chebi:15379), O2, charge 0, SMILES O=O

The same reaction in each source database:
- ModelSEED rxn43476: O2 + Acetone + Reduced flavin = H2O + H+ + Acetol + Flavin
